MetaCyc pathway class: UDP-N-acetyl-D-glucosamine Biosynthesis

ModelSEED biochemistry holds 15 reactions in this class.

Broader classes: UDP-sugar Biosynthesis; Sugar Nucleotide Biosynthesis; Sugar Biosynthesis; Carbohydrate Biosynthesis

Pathways whose reactions all fall in this class (3):
- D-sorbitol biosynthesis I (3 reactions)
- UDP-N-acetyl-D-glucosamine biosynthesis I (9 reactions)
- UDP-N-acetyl-D-glucosamine biosynthesis II (12 reactions)